# asd to dapA operon

Organism: Bacillus subtilis 168
Source: SubtiWiki

Genes in order:
1. asd (BSU_16750): aspartate-semialdehyde dehydrogenase
2. dapG (BSU_16760): aspartokinase I (alpha and beta subunits)
3. dapA (BSU_16770): dihydrodipicolinate synthase

Sigma factor: sigA, sigK
